probable transcarboxylase subunit (PA5435); also called oadA

Organism: Pseudomonas aeruginosa PAO1
Location: Cytoplasmic
General function: sodium ion transport
Specific function: catalytic activity, oxaloacetate decarboxylase activity

Gene Ontology:
Function: catalytic activity; oxaloacetate decarboxylase activity
Process: sodium ion transport